Rinl (MGI:MGI:2444024)
GO-CAM causal activity model. Organism: Mus musculus.

Annotated activities:
- Rinl has guanyl-nucleotide exchange factor activity; input Rab22a [PMID 21419809]
- Rinl has guanyl-nucleotide exchange factor activity; input Rab5a [PMID 21419809]
- Rinl acts causally upstream of or within endocytosis [PMID 21419809]
- Rinl has protein binding; input Musk [PMID 21419809]
Other statements:
- Rinl (located in actin cytoskeleton) [PMID 21419809]
- Rinl (located in ruffle) [PMID 21419809]